small nucleolar RNA SNR10
KEGG ortholog K26479
Symbol: SNR10

## Genes in model organisms
  Saccharomyces cerevisiae (budding yeast): SNR10
